EC 2.7.7.61: citrate lyase holo-[acyl-carrier protein] synthase (BRENDA)
MetaCyc pathways: citrate lyase activation

Schneider, K.; Dimroth, P.; Bott, M. Biosynthesis of the prosthetic group of citrate lyase (2000), Biochemistry, 39, 9438-9450.
Organisms: Escherichia coli
Reaction and mechanism: 2'-(5-triphosphoribosyl)-3'-dephospho-CoA + apo-[citrate (pro-3S)-lyase] = diphosphate + holo-[citrate (pro-3S)-lyase] (2'-(5"-triphosphoribosyl)-3'-dephospho-CoA: prosthetic group of the gamma-subunit of the citrate lyase)
Substrates and products: apo-ACP + ATP -> AMP-ACP + diphosphate (side activity of the CitX in absence of its natural substrates, besides ATP, CTP, GTP, and UTP serve as nucleotidyl donors in vitro, ACP: acyl carrier protein, gamma-subunit of the citrate lyase); no substrate in vitro: NAD+
Subunits: x * 20300, SDS-PAGE, autoradiography
Molecular weight: 20300 Da (x * 20300, SDS-PAGE, autoradiography)
Storage: 4°C
Cloning: expressed in Escherichia coli BL21-DE3

Schneider, K.; Dimroth, P.; Bott, M. Identification of triphosphoribosyl-dephospho-CoA as precursor of the citrate lyase prosthetic group (2000), FEBS Lett., 483, 165-168.
Organisms: Escherichia coli
Natural substrates and products: 2'-(5''-triphosphoribosyl)-3'-dephospho-CoA + apo-citrate lyase -> holo-citrate lyase + diphosphate

Schneider, K.; Kastner, C.N.; Meyer, M.; Wessel, M.; Dimroth, P.; Bott, M. Identification of a gene cluster in Klebsiella pneumoniae which includes citX, a gene required for biosynthesis of the citrate lyase prosthetic group (2002), J. Bacteriol., 184, 2439-2446.
Organisms: Klebsiella pneumoniae
Protein: citX (Q8VS40) (wild type; citX (Q8VS40): strain ATCC 13882)
Specific activity: maximal CitX content is present in cells grown anaerobically with citrate as the sole carbon and energy source
Molecular weight: 20100 Da (calculated from the amino acids number)
Cloning: expressed in Escherichia coli BL21-DE3

Martin, M.G.; Sender, P.D.; Peiru, S.; de Mendoza, D.; Magni, C. Acid-inducible transcription of the operon encoding the citrate lyase complex of Lactococcus lactis biovar diacetylactis CRL264 (2004), J. Bacteriol., 186, 5649-5660.
Organisms: Lactococcus lactis
Protein: biovar diacetylactis CRL264